Reaction: Monogalactosyldiacylglycerol (1-(9Z,12Z)-octadecadienoyl,2-(7Z,10Z)-hexadecadienoyl, 18:2(9Z,12Z)/16:2(7Z,10Z)) + a reduced ferredoxin [iron-sulfur] cluster + 4 NADP(+) + 2 H2O = Monogalactosyldiacylglycerol (1-(9Z)-octadecenoyl,2-(7Z,10Z)-hexadecadienoyl, 18:1(9Z)/16:2(7Z,10Z)) + an oxidized ferredoxin [iron-sulfur] cluster + O2 + 4 NADPH
Not balanced or not checked.
Compounds:
- Monogalactosyldiacylglycerol (1-(9Z,12Z)-octadecadienoyl,2-(7Z,10Z)-hexadecadienoyl, 18:2(9Z,12Z)/16:2(7Z,10Z)) (MNXM145909; biggM:mgdg1829Z12Z1627Z10Z)
- a reduced ferredoxin [iron-sulfur] cluster (MNXM169; metacycM:Reduced-ferredoxins), Fe2S2*8, charge 1, SMILES [*][*][Fe+2]1([*][*])[S-2][Fe+3]([*][*])([*][*])[S-2]1
- NADP(+) (MNXM5; chebi:58349), C21H25N7O17P3, charge -3, SMILES NC(=O)C1=CC=C[N+]([C@@H]2O[C@H](COP(=O)([O-])OP(=O)([O-])OC[C@H]3O[C@@H](N4C=NC5=C4N=CN=C5N)[C@H](OP(=O)([O-])[O-])[C@@H]3O)[C@@H](O)[C@H]2O)=C1
- H2O (WATER; mnx:WATER), H2O, charge 0, SMILES [H]O[H]
- Monogalactosyldiacylglycerol (1-(9Z)-octadecenoyl,2-(7Z,10Z)-hexadecadienoyl, 18:1(9Z)/16:2(7Z,10Z)) (MNXM147157; biggM:mgdg1819Z1627Z10Z)
- an oxidized ferredoxin [iron-sulfur] cluster (MNXM178; metacycM:Oxidized-ferredoxins), Fe2S2*8, charge 2, SMILES [*][*][Fe+3]1([*][*])[S-2][Fe+3]([*][*])([*][*])[S-2]1
- O2 (MNXM735438; chebi:15379), O2, charge 0, SMILES O=O
- NADPH (MNXM738702; chebi:57783), C21H26N7O17P3, charge -4, SMILES NC(=O)C1=CN([C@@H]2O[C@H](COP(=O)([O-])OP(=O)([O-])OC[C@H]3O[C@@H](N4C=NC5=C4N=CN=C5N)[C@H](OP(=O)([O-])[O-])[C@@H]3O)[C@@H](O)[C@H]2O)C=CC1

The same reaction in each source database:
- BiGG: Reduced ferredoxin + 2 H2O H2O + Monogalactosyldiacylglycerol (1-(9Z,12Z)-octadecadienoyl,2-(7Z,10Z)-hexadecadienoyl, 18:2(9Z,12Z)/16:2(7Z,10Z)) + 4 Nicotinamide adenine dinucleotide phosphate = Oxidized ferredoxin + Monogalactosyldiacylglycerol (1-(9Z)-octadecenoyl,2-(7Z,10Z)-hexadecadienoyl, 18:1(9Z)/16:2(7Z,10Z)) + 4 Nicotinamide adenine dinucleotide phosphate - reduced + O2 O2
- ModelSEED: 4 NADPH + O2 + Oxidizedferredoxin + Monogalactosyldiacylglycerol (1-(9Z)-octadecenoyl,2-(7Z,10Z)-hexadecadienoyl, 18:1(9Z)/16:2(7Z,10Z)) = 2 H2O + 4 NADP + Reducedferredoxin + Monogalactosyldiacylglycerol (1-(9Z,12Z)-octadecadienoyl,2-(7Z,10Z)-hexadecadienoyl, 18:2(9Z,12Z)/16:2(7Z,10Z))

Names: Omega-6 desaturase (18:2(9Z,12Z)/16:2(7Z,10Z)) (MGDG); omega-6 desaturase (18:2(9Z,12Z)/16:2(7Z,10Z)) (MGDG); R_MGDGW6DS1829Z12Z1627Z10Z1

Source identifiers: BiGG MGDGW6DS1829Z12Z1627Z10Z1, ModelSEED rxn34991
MetaNetX MNXR101546
